Ortholog: glyoxylate/hydroxypyruvate/2-ketogluconate reductase
KEGG ortholog K00090
Symbol: ghrB
EC: 1.1.1.79, 1.1.1.81, 1.1.1.215

[Reactions catalysed]
  Glycolate + NADP+ <=> Glyoxylate + NADPH + H+ (R00465)
  D-Glycerate + NAD+ <=> Hydroxypyruvate + NADH + H+ (R01388)
  D-Glycerate + NADP+ <=> Hydroxypyruvate + NADPH + H+ (R01392)
  D-Gluconic acid + NADP+ <=> 2-Keto-D-gluconic acid + NADPH + H+ (R01739)

[Pathways]
  Pentose phosphate pathway (map00030)
  Glycine, serine and threonine metabolism (map00260)
  Pyruvate metabolism (map00620)
  Glyoxylate and dicarboxylate metabolism (map00630)
  Metabolic pathways (map01100)
  Biosynthesis of secondary metabolites (map01110)
  Microbial metabolism in diverse environments (map01120)

[Functional classification]
  Enzymes > 1. Oxidoreductases > 1.1  Acting on the CH-OH group of donors > 1.1.1  With NAD+ or NADP+ as acceptor > 1.1.1.79  glyoxylate reductase (NADP+)
  Enzymes > 1. Oxidoreductases > 1.1  Acting on the CH-OH group of donors > 1.1.1  With NAD+ or NADP+ as acceptor > 1.1.1.81  hydroxypyruvate reductase
  Enzymes > 1. Oxidoreductases > 1.1  Acting on the CH-OH group of donors > 1.1.1  With NAD+ or NADP+ as acceptor > 1.1.1.215  gluconate 2-dehydrogenase

[Genes in model organisms]
  Escherichia coli K-12 MG1655: ghrB
  Bacillus subtilis subsp. subtilis 168: yvcT
  Pseudomonas aeruginosa PAO1: PA3896

[Cross-references]
  COG: COG1052
  GO: 0030267 0016618 0008873

[References]
  Nunez MF et al. Biochemical characterization of the 2-ketoacid reductases encoded by ycdW and yiaE genes in Escherichia coli. Biochem J 354:707-15 (2001) doi:10.1042/bj3540707
